Organism: Arabidopsis thaliana
Source: PlantGSEA

Genes (268):
AGAL1, AGP31, ALP, APA1, AQI, ARA12, AT1G04680, AT1G07650, AT1G08590, AT1G09390, AT1G25230, AT1G27000, AT1G27190, AT1G29020, AT1G29790, AT1G29980, AT1G30130, AT1G47310, AT1G53210, AT1G61150, AT1G61670, AT1G61900, AT1G62290, AT1G66180, AT1G67750,
AT1G71695, AT1G71980, AT1G73980, AT1G75800, AT1G78820, AT1G78830, AT1G78850, AT2G01820, AT2G04570, AT2G04690, AT2G04850, AT2G05790, AT2G05920, AT2G12400, AT2G17500, AT2G28315, AT2G34700, AT2G37130, AT2G39360, AT2G43590, AT3G01720, AT3G04010, AT3G05910, AT3G05990, AT3G07010,
AT3G07320, AT3G08030, AT3G08650, AT3G08930, AT3G09570, AT3G10080, AT3G12880, AT3G13410, AT3G14067, AT3G14220, AT3G14240, AT3G14920, AT3G15356, AT3G16370, AT3G17430, AT3G18050, AT3G19320, AT3G20370, AT3G20820, AT3G21770, AT3G23300, AT3G25290, AT3G25700, AT3G26720, AT3G27390,
AT3G43270, AT3G43960, AT3G48460, AT3G49220, AT3G51050, AT3G51580, AT3G52500, AT3G54080, AT3G54400, AT3G57010, AT3G57030, AT3G57790, AT3G62360, AT3G62580, AT4G01610, AT4G15160, AT4G16190, AT4G16563, AT4G19410, AT4G22490, AT4G23820, AT4G24330, AT4G25830, AT4G27120, AT4G27300,
AT4G27790, AT4G29700, AT4G32460, AT4G33870, AT4G35220, AT4G36190, AT4G39840, AT5G01460, AT5G03610, AT5G10560, AT5G10770, AT5G11420, AT5G12940, AT5G13140, AT5G13980, AT5G16590, AT5G19120, AT5G19740, AT5G19860, AT5G20950, AT5G21105, AT5G24620, AT5G25100, AT5G25265, AT5G39570,
AT5G42090, AT5G42720, AT5G44020, AT5G44380, AT5G45950, AT5G48900, AT5G52180, AT5G64120, ATPMEPCRD, ATSBT5.2, ATSTE24, BAM2, BDG1, BGAL4, BGAL5, BGLU15, BGLU16, BGLU44, BG_PPAP, BIR1, BXL1, CALS1, Cand1, Cand7, CCR2,
CESA1, CESA2, CESA5, CEV1, COB, CP1, CRK3, CRU2, DEX1, DGR2, DR4, ELP, ER, ERD4, ESB1, ETR2, EXGT-A3, EXL4, EXO, EXPA11, EXPA8, EXPA9, FEI1, FLA15, FLA2,
FLA7, FLA8, FLA9, GAMMA-VPE, GER3, GGH2, GH9A1, GH9B1, GH9B13, GH9C2, GLL22, GLP5, GPAT3, GSL03, HEXO1, HSL1, HYP1, IAR1, ILL2, ILR1, IRX12, LAC11, LAC17, LP1, LRR XI-23,
LTL1, LTP, LYK3, LYM2, MSR2, NAI2, NIK1, NPC1, NTMC2T2.1, NTMC2T4, NTMC2T6.1, PAO5, PAP12, PAP2, PAP26, PAS2, PDCB1, PDF1, PGIP1, PLAT1, PLAT2, PME3, PMP, POM1, PRP2,
PRP4, PRXR1, PSKR1, PYD2, RCI3, RD21B, RD22, RKL1, RLK, RLP27, RLP4, RPK1, RWA2, SBT1.3, SBT4.12, scpl35, SCPL7, SHV3, sks3, sks4, sks5, SKS6, SKU5, SMT2, SMT3,
SRF6, SYTA, TBL43, TET7, TET8, TGG1, TOM2A, UCC1, UMAMIT30, XCP2, XTH15, XTH19, XTH30, XTH31, XTH4, XTH5, XTH8, XYL1

Gene set: JAMET_SPGS_5-11-DAY-HYPOCOTYL_HIGH_DN
Down- regulated Secretory Pathway Genes (SPGs) with moderate or high levels of transcripts in 5- and 11-day-old hypocotyls (File 3 PubmedID:19878582)
Collection: Literature
